EC 2.8.3.10: citrate CoA-transferase (BRENDA)
BRENDA pathways: citric acid cycle
MetaCyc pathways: citrate degradation

Dimroth, P.; Loyal, R.; Eggerer, H. Characterization of the isolated transferase subunit of citrate lyase as a CoA-transferase. Evidence against a covalent enzyme-substrate intermediate (1977), Eur. J. Biochem., 80, 479-488.
Organisms: Klebsiella aerogenes
Protein: ATCC 13882
Natural substrates and products: acetyl-CoA + citrate <=> acetate + (3S)-citryl-CoA (biologically significant reaction of transferase subunit as part of citrate lyase, the isolated transferase subunit represents not only an acetyl-thioacyl carrier protein, citrate acyl carrier protein transferase but also an acetyl-CoA:citrate CoA-transferase)
Substrates and products: acetyl-CoA + citrate <=> acetate + (3S)-citryl-CoA; acetyl-dephospho-CoA + citrate <=> acetate + (3S)-citryl-dephospho-CoA; acetyl-[acyl-carrier protein] + citrate <=> acetate + (3S)-citryl-[acyl-carrier protein]; butyryl-CoA + citrate <=> butyrate + (3S)-citryl-CoA; also catalyzes a citrate independent exchange reaction of acetyl residues between acetyl-thioacyl carrier protein or acetyl-CoA and acetate; propionyl-CoA + citrate <=> propionate + (3S)-citryl-CoA
Inhibitors (-): iodoacetate
KM: 0.2 mM for (3S)-citryl-CoA (pH 8.0, 25°C); 1.3 mM for acetyl-CoA (pH 8.0, 25°C, isolated transferase); 1.3 mM for butyryl-CoA (pH 8.0, 25°C, isolated transferase); 1.3 mM for propionyl-CoA (pH 8.0, 25°C, isolated transferase); 1.3 mM for acetyl-dephospho-CoA (pH 8.0, 25°C, isolated transferase); 3.3 mM for propionyl-CoA (pH 8.0, 25°C, integrated into deacetyl citrate lyase); 6.7 mM for acetyl-CoA (pH 8.0, 25°C, integrated into deacetyl citrate lyase); 12.5 mM for acetyl-dephospho-CoA (pH 8.0, 25°C, integrated into deacetyl citrate lyase)
kcat: 21.7 s-1 for acetyl-CoA (pH 8.0, 25°C); 26.7 s-1 for (3S)-citryl-CoA (pH 8.0, 25°C)
Specific activity: 9.1 µmol/min/mg (acetyl-CoA, integrated into enzyme complex); 25 µmol/min/mg (acetyl-CoA, isolated transferase subunit)
Storage: -70°C, stable
Purification: complete EC 4.1.3.6 citrate lyase with 3 subunits, EC 2.8.3.10 is the largest subunit